Organism: Homo sapiens
Source: TCDB, family

Members (19):
- CABP1, CALB2, CALM1, CALM2, CALM3, CAPN1, CHP1, CIB1, CIB2, EFCAB3, GUCA1B, HPCA, KCNIP1, KCNIP2, KCNIP3, KCNIP4, NECAB1, RCVRN, SDF4

Category: Calmodulin Calcium Binding Protein (Calmodulin)